Nr5a2 (MGI:MGI:1346834)
GO-CAM causal activity model. Organism: Mus musculus.

Annotated activities:
- Nr5a2 has DNA binding [direct assay: PMID 16912278]
- Nr5a2 has RNA polymerase II cis-regulatory region sequence-specific DNA binding; input Pou5f1 [direct assay: PMID 15831456]
- Nr5a2 acts causally upstream of or within pancreas morphogenesis (results in morphogenesis of pancreas) [mutant phenotype: PMID 25063451]
- Nr5a2 acts causally upstream of or within cholesterol homeostasis [mutant phenotype: PMID 15014077]
- Nr5a2 acts causally upstream of or within cellular response to leukemia inhibitory factor [expression pattern: PMID 20439489]
- Nr5a2 acts causally upstream of or within bile acid metabolic process [mutant phenotype: PMID 15014077]
- Nr5a2 acts causally upstream of or within regulation of cell population proliferation (occurs in intestine) [genetic interaction: PMID 15684064]
- Nr5a2 acts causally upstream of or within epithelial cell differentiation (occurs in pancreas; results in acquisition of features of pancreatic acinar cell) [mutant phenotype: PMID 25063451]
- Nr5a2 acts causally upstream of or within positive regulation of transcription by RNA polymerase II (input Pou5f1) [mutant phenotype: PMID 15831456]
- Nr5a2 acts causally upstream of or within positive regulation of transcription by RNA polymerase II [direct assay: PMID 22977234]
Other statements:
- Nr5a2 (located in nucleus) [direct assay: PMID 19796622]